microRNA: hsa-miR-4513
Species: Homo sapiens
Database: DIANA-TarBase

Experimentally supported targets (14):
ANP32E CBLL1 ERH FBXO46 GOLM2 HCCS M6PR NHLRC2 OAS2 PRXL2C TMOD3 TRIP12 ZBED4 ZNF621
